Relations of Homo sapiens TMEM132E-DT in Comparative Toxicogenomics Database, through Pathway Commons

TMEM132E-DT is affected by Resveratrol [PMID 23557933]; benzo[a]pyrene [PMID 27901495]; bisphenol A [PMID 31601247]; cadmium atom [PMID 35301059].